Pathway figure: Models that have been proposed to explain the inhibition of tumor cell proliferation by metformin
Paper: Unexploited Antineoplastic Effects of Commercially Available Anti-Diabetic Drugs. Panagiota Papanagnou, et al. Pharmaceuticals (Basel). 2016 Jun;9(2):24. PMC4932542, F1
Candidate Homo sapiens genes, from OCR of the figure and alias matching: IGF1, IDH1, IDH2

Caption: Models that have been proposed to explain the inhibition of tumor cell proliferation by metformin. (A) metformin prevents tumor cell proliferation in a cell non-autonomous fashion through blocking the insulin/insulin-like growth factor 1 (IGF-1) signaling axis. (B) Metformin-induced blockage of tumor cell proliferation is cell autonomous and is mechanistically associated with the inhibition of complex I of the oxidative phosphorylation (OXPHOS). (C) The substrate limitation model. According to this model, metformin acts in an AMPK-independent manner to block the usage of glucose and glutamine by oxidative reactions (Krebs cycle) in mitochondria (mt) of tumor cells. Besides, it promotes a shift towards reductive rather than oxidative α-ketoglutaric acid (α-KG) metabolism. The reductive carboxylation of glutamine-derived α-KG that takes place either in cytosol (mediated by isocitrate dehydrogenase 1, IDH1) or in mitochondria (mediated by IDH2) is being boosted by metformin. Although the presence of metformin favors the production of citrate the reductive carboxylation of α-ΚG, the hindrance of OXPHOS in mitochondria induced by the drug results in a decrease of total citrate derived from either mitochondrial or cytosolic reactions. The drop of lipogenic citrate leads in the prevention of tumor cell proliferation which requires de novo lipogenesis. The red “X” symbol denotes inhibition of a signaling pathway while upward and downward pointing arrows denote up- and downregulation, respectively.
